shikonin biosynthesis (MetaCyc pathway)

6 reactions in ModelSEED biochemistry, ordered through shared intermediates.

1. 4-Hydroxybenzoate + Geranyldiphosphate => PPi + Geranyl-hydroxybenzoate
  geranyl-diphosphate:4-hydroxybenzoate geranyltransferase, rxn15910; EC 2.5.1.93
2. Geranyl-hydroxybenzoate => CO2 + Geranylhy droquinone
  RXN-8921.c, rxn25234
3. NADPH + O2 + H+ + Geranylhy droquinone => H2O + NADP + 3''-Hydroxy-geranylhydroquinone
  geranylhydroquinone,NADPH:oxygen oxidoreductase (3''-hydroxylating), rxn15912; EC 1.14.13.116
4. 3''-Hydroxy-geranylhydroquinone => Deoxyshikonin
  R09043, rxn15913
5. H2O + Deoxyshikonin <=> 2 H+ + Alkannin
  RXN-8924.c, rxn25236
6. H2O + Deoxyshikonin + Acceptor <=> Alkannin + Donor-H2
  unnamed reaction, rxn40887

Classes: Quinone Secondary Metabolite Biosynthesis; Phenylpropanoid Derivative Biosynthesis; Secondary Metabolite Biosynthesis